# Nocardicin E
KEGG compound C01739

Properties
Formula: C19H17N3O7
Exact mass: 399.1067
Mol weight: 399.35

Reactions
S-Adenosyl-L-methionine + Nocardicin E <=> 5'-Methylthioadenosine + Isonocardicin A (R03072, EC 2.5.1.38)
Nocardicin G <=> Nocardicin E (R10903)

Pathways
Monobactam biosynthesis (map00261)
Metabolic pathways (map01100)
Biosynthesis of secondary metabolites (map01110)

Modules
Nocardicin A biosynthesis, L-pHPG + arginine + serine => nocardicin A (M00736)

Cross-references
CAS: 63555-59-9
PubChem: 4874
NIKKAJI: J19.574J
